pid_m_201619_FASLG/FAS/FADD/FAF1/Caspase 8
Signalling relations curated in SPIKE. Organism: Homo sapiens.
Generated from PID pid_m_201619

- Complex with members: FADD, CASP8, FAF1, FAS
- Upstream: PTPN13 inhibits (-) pid_m_201619_FASLG/FAS/FADD/FAF1/Caspase 8, acting on FADD. Generated from PID catalysis pid_i_200472_inhibitor_1 and reaction (pid_i_200472)

http://pid.nci.nih.gov/search/pathway_landing.shtml?what=graphic&jpg=on&pathway_id=100167&source=2&output-format=graphic&ppage=1&genes_a=5783
- Upstream: pid_m_201617_CFLAR/RIP1 activates (+) pid_m_201619_FASLG/FAS/FADD/FAF1/Caspase 8, acting on FADD. Generated from PID catalysis pid_i_200472_activator_1 and reaction (pid_i_200472)

fas signaling pathway (cd95)